Caption: (a) Overview of the used initial GSMs. (b) Instances of identical metabolites with different MnXRef identifiers. (c) Non-identical metabolites that perform identical functions in the network context. (d) Alternative modeling of polymers. (e) Nested and encompassing reactions. (f) Alternative usage of redox pairs. (g) Alternative reactions with consequences for redox metabolism. (h) Partially overlapping reactions differing in phosphate products. (i) Lumped vs. non-lumped representation of a pathway. (j) Invalid transport reaction (IR08663). (k) Alternative transport reactions for putrescine. (l) Alternative transport reactions for glycine. (m) Invalid boundary reaction (R841). Circles represent chemical species, arrows chemical reactions, and grey boxes different compartments. Red nodes indicate instances of identical species within the network context whose alternative names are separated by horizontal lines. Rectangular boxes contain the original reaction names, rounded rectangles their corresponding GPRs, where '&' represents a logical AND, and '|' a logical OR. Edges with filled circles represent reversible reactions. Stoichiometric coefficients unequal to one are indicated at their respective arrows. The shown reactions originate from GSMs of four different organisms: B. subtilis (d), as represented in iYO844 [] (blue) and iBSu1103 [] (orange); M. tuberculosis (m), as represented in iNJ661 [] (blue) and GSMN_TB [] (orange);P. putida (b,c,e,f,h,I,j,k), as represented in iJN746 [] (blue) and iJP962 [] (orange); and S. cerevisiae (g,l), as represented in iIN800 [] (blue) and iMM904 [,] (orange) and iND750 [] (pink).
Paper: Efficient Reconstruction of Predictive Consensus Metabolic Network Models. Ruben G. A. van Heck, et al. PLoS Comput Biol. 2016 Aug;12(8):e1005085. PMC5001716, Fig 1
Pathway figure: Efficient Reconstruction of Predictive Consensus Metabolic Network Models
